Protoporphyrin-IX biosynthesis in Saccharolobus islandicus (strain L.S.2.15 / Lassen #1) (Sulfolobus islandicus)

Class: Porphyrin-containing compound metabolism

Sub-pathway: 5-aminolevulinate from L-glutamyl-tRNA(Glu)
Step 1 of 2: Glutamyl-tRNA reductase, gene hemA (LS215_2118), UniProt C3MJ24, EC 1.2.1.70
  (S)-4-amino-5-oxopentanoate + tRNA(Glu) + NADP(+) = L-glutamyl-tRNA(Glu) + NADPH + H(+) [RHEA:12344]
  Evidence for the pathway: by sequence model
Step 2 of 2: Glutamate-1-semialdehyde 2,1-aminomutase, gene hemL (LS215_2116), UniProt C3MJ22, EC 5.4.3.8
  (S)-4-amino-5-oxopentanoate = 5-aminolevulinate [RHEA:14265]
  Cofactors: pyridoxal 5'-phosphate
  Location: Cytoplasm
  Evidence for the pathway: by sequence model

Sub-pathway: coproporphyrinogen-III from 5-aminolevulinate
Step 2 of 4: Probable porphobilinogen deaminase, gene hemC (LS215_2115), UniProt C3MJ21, EC 2.5.1.61
  4 porphobilinogen + H2O = hydroxymethylbilane + 4 NH4(+) [RHEA:13185]
  Cofactors: dipyrromethane
  Evidence for the pathway: by sequence model
